ABA biosynthesis, metabolism, and signal transduction pathways
From Regulation to Application: The Role of Abscisic Acid in Seed and Fruit Development and Agronomic Production Strategies. Xunan Zheng, et al. Int J Mol Sci. 2024 Nov;25(22). PMC11593364, F1

Schematic representation of ABA biosynthesis, metabolism, and signal transduction pathways. (A) ABA biosynthesis mainly occurs through the carotenoid pathway, starting with carotenoid synthesis in plastids, particularly the cleavage of β-carotene. NCED is a key rate-limiting enzyme responsible for converting carotenoids into xanthoxin, which is then continuously oxidized in the cytoplasm to form ABA. ABA metabolism primarily follows two pathways: hydroxylation and glycosylation. In the hydroxylation pathway, CYP707A catalyzes the 8′-hydroxylation of ABA, ultimately producing the biologically inactive dihydrophaseic acid. In the glycosylation pathway, ABA can undergo conjugation with glucose, catalyzed by ABA-uridine diphosphate (UDP)glucosyltransferases (UGTs), to form ABA-glucosyl ester (ABA-GE), a biologically inactive storage or transport form of ABA. This inactive form can later be reactivated through enzymatic hydrolysis to release active ABA. (B) ABA signal transduction operates through a core module composed of PYL receptors, PP2C phosphatases, and SnRK2 protein kinases. When ABA levels increase, ABA binds to PYL receptors, inhibiting the activity of PP2C phosphatases and releasing the suppression of SnRK2s, thereby activating them. The activated SnRK2s phosphorylate downstream AREB/ABF transcription factors, which bind to ABRE cis-acting elements in DNA to activate the expression of target genes. Additionally, SnRK2s can activate certain ion channels, promoting stomatal closure
